Copper (part 1 of 2)
Danio rerio, Comparative Toxicogenomics Database, MeSH D003300

Copper results in decreased expression of mRNA:
- arg1, atoh1b, atoh8, atp1a1a.4, atp1a3b, atp2b1a, bhlhe40, ca2, chaf1b, chrna2b, ckmb, cnp, crestin, cxcl12b, cyfip1, cyfip2, dmd, dnmt1, dpys, efna2a, efnb1, efnb2b, epha4b, erbb2, eya1, fbxo9, flot1b, fn1b, foxg1c, fscn2b, fzd3a, gart, glud1b, grk7a, tle3b, gucy2d, hhip, igfbp3, igsf21b, impdh1a, kif1b, lamb1a, llgl2, mafa, maoa, mcm3, mcm5, meis1b, mfn2, mstnb, msx3, mxra8a, mybpc3, mybphb, mych, myhc4, myhz1.1, myhz1.2, myhz2, mylpfa, mylz3, myo6b, myom1a, ndrg4, nexn, notch1a, nr1d1, nrp1b, nrp2a, ntn1b, nusap1, otop1, otx1, otx2b, pax7b, pi4kb, plp1a, plxna1b, plxna3, plxnb2a.1, pou3f1, ppp1r13ba, rbfox2, rfx4, robo1, robo4, rtn4a, ryr1b, sema3aa, sema3fa, sema6cb, serpini1, sfpq, slc1a3a, slc1a4, slc33a1, slit2, slit3, slmapb, smyd1b, smyhc1, sptan1, TARDBP, tbx2b, tfap2a, tncb, ttpa, twf2, ucp1, uhrf1, unc45b, usp33, zeb2a (PMID 26293553)
- abca5, abhd2b, adgb, adhfe1, akap9, apoa2, appa, atp1b1a, atp2a1l, azin1a, btbd10a, btg4, btr12, calb2a, cavin2b, cbx4, ccna1, ccnb1, ccnb2, cdkn3, cebp1, ciapin1, cldn10l2, cldnd, cldng, cyp26b1, dcps, efhb, erbin, fabp10a, gadd45ab, gadd45ba, gcdhb, gemin4, gnb1a, gng13b, grnas, gsnb, gtf3ab, h1m, inab, klf2a, lmbr1l, lpcat1, mpv17, mylk3, myo7aa, nanog, ndnl2, ndufb4, nfe2l2a, nfkbiab, nop56, nqo1, nrarpb, OMP, or30bt3, or30bx1, or42e2, or70a12, or70a2, org, pdk2b, pnp5a, prr15la, ptk2aa, pvalb5, pvalb8, qdprb.2, rdh12l, relt, rfx1b, rnf41l, s100z, scarb1, selenot1a, shha, slc22a2, socs1a, socs3a, spata20, sult2st1, sult2st2, tenm3, thrb, tk1, tnfaip8l2b, tnnc1a, trac, ttf1.1, ucp2, vsig8a, wdr75, wdr90, zp3, zp3.1, zp3a.1 (PMID 21356183)
- cldnb, mmp13a.1 (PMID 29287281)
- cat (PMID 25119852)

Copper affects the expression of mRNA:
- acana, acss2l, acvr1c, alpi.1, angptl1b, ankef1a, asb10, atp1a1a.5, atp2a3, axin2, baiap2l2b, cabp2a, calca, camk2a, ccdc85a, cdh12b, cdh13, cfap77, chia.4, cmklr2, col7a1, cpa4, crp1, cryabb, csmd3b, csrp3, cyp2ad2, cyp51a1, dusp26, egln2, elovl7b, fah, fam131aa, cyriba, ftr93, gabrr2a, gja13.1, gnb3b, gng14, gpr137bb, htr1b, htr2ab, ido1, ifi44f5, itln3, kcnk1b, kcnv1, kdm5bb, kiss1ra, krt1-19e, krt98, lin28ab, lratb.2, lyve1a, mych, mymk, nkx3-2, nmrk2, ntsr1, opn1lw2, pde6b, pdlim2, phox2bb, plscr3a, ptgs2b, ptk7a, rdh20, rgs5b, rho, rlf, rnf114, rps6ka2, sc:d189, sctr, sec14l7, sema6d, slc35g2b, slc39a5, slc6a14, sphkap, srd5a2a, stxbp1b, sult2st1, sybu, tekt2, tgm1l1, thbs4a, tnmd, ugt5d1, wnt10a (PMID 29287281)

Copper results in increased expression of mRNA:
- abca1a, abcf2a, acat2, actl6a, ampd3b, apoc1, atxn7l2b, bpnt1, cd82a, cdk12, cdr2l, ctsba, ctsc, ctsz, dglucy, dhdh.1, ebag9, enpp1, fbxw11b, fdps, flot1a, ggctb, gnrh3, hes1, hnrnpl, hnrpkl, insig1, kdm2bb, lgals2a, lgals3bp.1, lgmn, lpla, lrrc8aa, marcksa, mibp, mob3a, mycn, npc2.1, npffl, pdia3, pes1, pfdn2, ppp1cab, psen1, s100b, sec61b, serpinb1l3, sfrp5, sox3, tac3b, tk2, uba2 (PMID 21356183)
- cyp1a, gclc, gpx1a, gss, gstp1.2 (PMID 25119852)
- hsp70.3, nkx2.2a (PMID 29287281)
- atp7a (PMID 21996258)
- mt2 (PMID 16690118)

Copper results in increased activity of protein:
- cat (PMID 16828738)

Interactions in context:
- [Copper co-treated with Chlorpyrifos] results in increased expression of ABCA1A mRNA (PMID 21356183)
- [Copper co-treated with Chlorpyrifos] results in decreased expression of ABCA5 mRNA (PMID 21356183)
- [Copper co-treated with Chlorpyrifos] results in increased expression of ABCF2 mRNA (PMID 21356183)
- [Copper Sulfate results in increased abundance of Copper] which results in decreased expression of ABCG2A mRNA (PMID 30336314)
- [Copper co-treated with Chlorpyrifos] results in decreased expression of ABHD2B mRNA (PMID 21356183)
- [Copper co-treated with Chlorpyrifos] results in increased expression of ACACA mRNA (PMID 21356183)
- [Copper Sulfate results in increased abundance of Copper] which results in increased expression of ACACA mRNA (PMID 30336314)
- fatostatin inhibits the reaction [[Copper Sulfate results in increased abundance of Copper] which results in increased expression of ACACA mRNA] (PMID 30336314)
- SR9243 inhibits the reaction [[Copper Sulfate results in increased abundance of Copper] which results in increased expression of ACACA mRNA] (PMID 30336314)
- [Copper co-treated with Chlorpyrifos] results in increased expression of ACAT2 mRNA (PMID 21356183)
- [Copper Sulfate results in increased abundance of Copper] which results in increased expression of ACSBG2 mRNA (PMID 30336314)
- [Copper Sulfate results in increased abundance of Copper] which affects the expression of ACSL1A mRNA (PMID 30336314)
- [Copper Sulfate results in increased abundance of Copper] which results in increased expression of ACSL1A mRNA (PMID 30336314)
- [Copper Sulfate results in increased abundance of Copper] which results in increased expression of ACSL1B mRNA (PMID 30336314)
- [Copper Sulfate results in increased abundance of Copper] which results in increased expression of ACSL4A mRNA (PMID 30336314)
- [Copper co-treated with Chlorpyrifos] results in increased expression of ACTL6A mRNA (PMID 21356183)
- [Copper co-treated with Chlorpyrifos] results in decreased expression of ADGB mRNA (PMID 21356183)
- [Copper co-treated with Chlorpyrifos] results in decreased expression of ADHFE1 mRNA (PMID 21356183)
- [Copper co-treated with Chlorpyrifos] results in increased expression of AK4 mRNA (PMID 21356183)
- [Copper co-treated with Chlorpyrifos] results in decreased expression of AKAP9 mRNA (PMID 21356183)
- [Copper co-treated with Chlorpyrifos] results in increased expression of AMPD3 mRNA (PMID 21356183)
- [Copper co-treated with Chlorpyrifos] results in decreased expression of ANGPTL4 mRNA (PMID 21356183)
- [Copper co-treated with Chlorpyrifos] results in decreased expression of APOA2 mRNA (PMID 21356183)
- [Copper co-treated with Chlorpyrifos] results in increased expression of APOC1 mRNA (PMID 21356183)
- [Copper co-treated with Chlorpyrifos] results in decreased expression of APPA mRNA (PMID 21356183)
- ATOX1 protein results in decreased susceptibility to [cupric chloride results in increased abundance of Copper] (PMID 32278528)
- [Copper co-treated with Chlorpyrifos] results in decreased expression of ATP1B1A mRNA (PMID 21356183)
- [Copper co-treated with Chlorpyrifos] results in decreased expression of ATP2A1L mRNA (PMID 21356183)
- ATP7A protein affects the metabolism of Copper (PMID 16890543)
- ATP7B protein results in decreased susceptibility to [cupric chloride results in increased abundance of Copper] (PMID 32278528)
- ATP7B protein results in increased uptake of [cupric chloride results in increased abundance of Copper] (PMID 32278528)
- [Copper co-treated with Chlorpyrifos] results in increased expression of ATXN7L2 mRNA (PMID 21356183)
- [Copper co-treated with Chlorpyrifos] results in decreased expression of AZIN1A mRNA (PMID 21356183)
- [Copper co-treated with Chlorpyrifos] results in decreased expression of BMP5 mRNA (PMID 21356183)
- [Copper co-treated with Chlorpyrifos] results in increased expression of BNIP3L mRNA (PMID 21356183)
- [Copper co-treated with Chlorpyrifos] results in increased expression of BNIP3LB mRNA (PMID 21356183)
- [Copper co-treated with Chlorpyrifos] results in increased expression of BPNT1 mRNA (PMID 21356183)
- [Copper co-treated with Chlorpyrifos] results in decreased expression of BTBD10A mRNA (PMID 21356183)
- [Copper co-treated with Chlorpyrifos] results in decreased expression of BTG4 mRNA (PMID 21356183)
- [Copper co-treated with Chlorpyrifos] results in decreased expression of BTR12 mRNA (PMID 21356183)
- [Copper co-treated with Chlorpyrifos] results in increased expression of CAHZ mRNA (PMID 21356183)
- [Copper co-treated with Chlorpyrifos] results in decreased expression of CALB2A mRNA (PMID 21356183)
- [Copper co-treated with Chlorpyrifos] results in decreased expression of CAVIN2B mRNA (PMID 21356183)
- [Copper co-treated with Chlorpyrifos] results in decreased expression of CBX4 mRNA (PMID 21356183)
- [Copper co-treated with Chlorpyrifos] results in increased expression of CCN2A mRNA (PMID 21356183)
- [Copper co-treated with Chlorpyrifos] results in decreased expression of CCNA1 mRNA (PMID 21356183)
- [Copper co-treated with Chlorpyrifos] results in decreased expression of CCNB1 mRNA (PMID 21356183)
- [Copper co-treated with Chlorpyrifos] results in decreased expression of CCNB2 mRNA (PMID 21356183)
- [Copper co-treated with Chlorpyrifos] results in increased expression of CD81 mRNA (PMID 21356183)
- [Copper co-treated with Chlorpyrifos] results in increased expression of CD82A mRNA (PMID 21356183)
- [Copper co-treated with Chlorpyrifos] results in increased expression of CDK12 mRNA (PMID 21356183)
- [Copper co-treated with Chlorpyrifos] results in decreased expression of CDKN3 mRNA (PMID 21356183)
- [Copper co-treated with Chlorpyrifos] results in increased expression of CDR2L mRNA (PMID 21356183)
- [Copper co-treated with Chlorpyrifos] results in decreased expression of CEBP1 mRNA (PMID 21356183)
- [Copper co-treated with Chlorpyrifos] results in decreased expression of CIAPIN1 mRNA (PMID 21356183)
- [Copper co-treated with Chlorpyrifos] results in decreased expression of CLDN10L2 mRNA (PMID 21356183)
- [Copper co-treated with Chlorpyrifos] results in decreased expression of CLDND mRNA (PMID 21356183)
- [Copper co-treated with Chlorpyrifos] results in decreased expression of CLDNG mRNA (PMID 21356183)
- [Copper Sulfate results in increased abundance of Copper] which results in decreased expression of CPT1AA mRNA (PMID 30336314)
- [Copper co-treated with Chlorpyrifos] results in increased expression of CTSB mRNA (PMID 21356183)
- [Copper co-treated with Chlorpyrifos] results in increased expression of CTSC mRNA (PMID 21356183)
- [Copper co-treated with Chlorpyrifos] results in increased expression of CTSZ mRNA (PMID 21356183)
- [Copper co-treated with Chlorpyrifos] results in decreased expression of CYP26B1 mRNA (PMID 21356183)
- [Copper Sulfate results in increased abundance of Copper] which results in decreased expression of CYP2R1 mRNA (PMID 30336314)
- [Copper co-treated with Chlorpyrifos] results in decreased expression of DCPS mRNA (PMID 21356183)
- [Copper co-treated with Chlorpyrifos] results in decreased expression of DECR1 mRNA (PMID 21356183)
- [Copper Sulfate results in increased abundance of Copper] which results in increased expression of DGAT1A mRNA (PMID 30336314)
- fatostatin inhibits the reaction [[Copper Sulfate results in increased abundance of Copper] which results in increased expression of DGAT1A mRNA] (PMID 30336314)
- SR9243 inhibits the reaction [[Copper Sulfate results in increased abundance of Copper] which results in increased expression of DGAT1A mRNA] (PMID 30336314)
- [Copper Sulfate results in increased abundance of Copper] which results in increased expression of DGAT2 mRNA (PMID 30336314)
- [Copper co-treated with Chlorpyrifos] results in increased expression of DGLUCY mRNA (PMID 21356183)
- [Copper co-treated with Chlorpyrifos] results in increased expression of DHDH.1 mRNA (PMID 21356183)
- [Copper co-treated with Chlorpyrifos] results in decreased expression of DIO2 mRNA (PMID 21356183)
- [Copper co-treated with Chlorpyrifos] results in increased expression of DNAJA3A mRNA (PMID 21356183)
- [Copper Sulfate results in increased abundance of Copper] which results in decreased expression of DNMT1 mRNA (PMID 35728670)
- [Copper Sulfate results in increased abundance of Copper] which affects the expression of DNMT3AA mRNA (PMID 35728670)
- [Copper Sulfate results in increased abundance of Copper] which results in decreased expression of DNMT3AB mRNA (PMID 35728670)
- [Copper Sulfate results in increased abundance of Copper] which results in decreased expression of DNMT3BA mRNA (PMID 35728670)
- [Copper Sulfate results in increased abundance of Copper] which results in decreased expression of DNMT3BB.1 mRNA (PMID 35728670)
- [Copper Sulfate results in increased abundance of Copper] which results in decreased expression of DNMT3BB.2 mRNA (PMID 35728670)
- [Copper Sulfate results in increased abundance of Copper] which results in decreased expression of DNMT3BB.3 mRNA (PMID 35728670)
- [Copper co-treated with Chlorpyrifos] results in increased expression of EBAG9 mRNA (PMID 21356183)
- [Copper co-treated with Chlorpyrifos] results in decreased expression of EFHB mRNA (PMID 21356183)
- [Copper co-treated with Chlorpyrifos] results in increased expression of EGR2A mRNA (PMID 21356183)
- [Copper co-treated with Chlorpyrifos] results in increased expression of EIF4EBP3L mRNA (PMID 21356183)
- [Copper Sulfate results in increased abundance of Copper] which results in increased expression of ELOVL2 mRNA (PMID 30336314)
- [Copper Sulfate results in increased abundance of Copper] which results in increased expression of ELOVL6 mRNA (PMID 30336314)
- [Copper co-treated with Chlorpyrifos] results in decreased expression of ELOVL6L mRNA (PMID 21356183)
- [Copper co-treated with Chlorpyrifos] results in increased expression of ENPP1 mRNA (PMID 21356183)
- [Copper co-treated with Chlorpyrifos] results in decreased expression of ERBIN mRNA (PMID 21356183)
- [Copper co-treated with Chlorpyrifos] results in decreased expression of FABP10A mRNA (PMID 21356183)
- [Copper Sulfate results in increased abundance of Copper] which results in increased expression of FADS2 mRNA (PMID 30336314)
- [Copper Sulfate results in increased abundance of Copper] which results in increased activity of FASN protein (PMID 30336314)
- [Copper Sulfate results in increased abundance of Copper] which results in increased expression of FASN mRNA (PMID 30336314)
- fatostatin inhibits the reaction [[Copper Sulfate results in increased abundance of Copper] which results in increased activity of FASN protein] (PMID 30336314)
- fatostatin inhibits the reaction [[Copper Sulfate results in increased abundance of Copper] which results in increased expression of FASN mRNA] (PMID 30336314)
- SR9243 inhibits the reaction [[Copper Sulfate results in increased abundance of Copper] which results in increased activity of FASN protein] (PMID 30336314)
- SR9243 inhibits the reaction [[Copper Sulfate results in increased abundance of Copper] which results in increased expression of FASN mRNA] (PMID 30336314)
- [Copper co-treated with Chlorpyrifos] results in increased expression of FBXW11B mRNA (PMID 21356183)
- [Copper co-treated with Chlorpyrifos] results in increased expression of FDPS mRNA (PMID 21356183)
- [Copper co-treated with Chlorpyrifos] results in increased expression of FLOT1 mRNA (PMID 21356183)
- [Copper Sulfate results in increased abundance of Copper] which results in increased activity of G6PD protein (PMID 30336314)
- [Copper Sulfate results in increased abundance of Copper] which results in increased expression of G6PD mRNA (PMID 30336314)
- fatostatin inhibits the reaction [[Copper Sulfate results in increased abundance of Copper] which results in increased expression of G6PD mRNA] (PMID 30336314)
- SR9243 inhibits the reaction [[Copper Sulfate results in increased abundance of Copper] which results in increased activity of G6PD protein] (PMID 30336314)
- [Copper co-treated with Chlorpyrifos] results in decreased expression of GADD45A mRNA (PMID 21356183)
- [Copper co-treated with Chlorpyrifos] results in decreased expression of GADD45B mRNA (PMID 21356183)
- [Copper co-treated with Arsenic co-treated with Nickel co-treated with Manganese co-treated with Cadmium] results in increased expression of GATA4 mRNA (PMID 37418944)
- [Copper co-treated with Chlorpyrifos] results in decreased expression of GCDHB mRNA (PMID 21356183)
- [Copper co-treated with Chlorpyrifos] results in decreased expression of GEMIN4 mRNA (PMID 21356183)
- [Copper co-treated with Chlorpyrifos] results in increased expression of GET3 mRNA (PMID 21356183)
- [Copper co-treated with Chlorpyrifos] results in increased expression of GGCTB mRNA (PMID 21356183)
- [Copper co-treated with Chlorpyrifos] results in decreased expression of GMNN mRNA (PMID 21356183)
- [Copper co-treated with Chlorpyrifos] results in decreased expression of GNB1 mRNA (PMID 21356183)
- [Copper co-treated with Chlorpyrifos] results in decreased expression of GNG13B mRNA (PMID 21356183)
- [Copper co-treated with Chlorpyrifos] results in increased expression of GNRH3 mRNA (PMID 21356183)
- [Copper Sulfate results in increased abundance of Copper] which results in increased expression of GPAM mRNA (PMID 30336314)
- [Copper co-treated with Chlorpyrifos] results in decreased expression of GRNAS mRNA (PMID 21356183)
- [Copper co-treated with Chlorpyrifos] results in decreased expression of GSNB mRNA (PMID 21356183)
- [Copper co-treated with Chlorpyrifos] results in decreased expression of GSTT1B mRNA (PMID 21356183)
- [Copper co-treated with Chlorpyrifos] results in decreased expression of GTF3AB mRNA (PMID 21356183)
- [Copper co-treated with Chlorpyrifos] results in decreased expression of H1M mRNA (PMID 21356183)
- [Copper co-treated with Chlorpyrifos] results in decreased expression of HDR mRNA (PMID 21356183)
- [Copper co-treated with Chlorpyrifos] results in increased expression of HER6 mRNA (PMID 21356183)
- [Copper co-treated with Chlorpyrifos] results in increased expression of HIF1AL mRNA (PMID 21356183)
- [Copper co-treated with Chlorpyrifos] results in increased expression of HNRNPL mRNA (PMID 21356183)
- [Copper co-treated with Chlorpyrifos] results in increased expression of HNRPKL mRNA (PMID 21356183)
- [Copper co-treated with Chlorpyrifos] results in decreased expression of HRC mRNA (PMID 21356183)
- [Copper Sulfate results in increased abundance of Copper] which results in increased activity of IDH protein (PMID 30336314)
- [Copper Sulfate results in increased abundance of Copper] which results in increased expression of IDH mRNA (PMID 30336314)
- fatostatin inhibits the reaction [[Copper Sulfate results in increased abundance of Copper] which results in increased activity of IDH protein] (PMID 30336314)
